Relations of Homo sapiens TTC28 in Comparative Toxicogenomics Database, through Pathway Commons
This database curates links between chemicals and genes. Its gene-to-gene pairs are inferred by rule, often only because both genes are linked to the same chemical, so the cited papers may not show a direct effect.

TTC28 has its expression controlled by INS [PMID 28628672]; NOG [PMID 27188386].
TTC28 has its state changed by AQP7 [PMID 11972053, 32406909]; AQP9 [PMID 11972053, 19341753, 32406909]; AS3MT [PMID 28537708, 32406909]; CTSL [PMID 23968587, 32406909]; GSTO1 [PMID 16930657, 32406909]; PNP [PMID 12928150, 19248796, 32406909]; SLCO1B1 [PMID 16479312, 32406909].
TTC28 is affected by 3-isobutyl-1-methyl-7H-xanthine [PMID 28628672]; 4,4'-sulfonyldiphenol [PMID 31601247]; Aflatoxin B2 alpha [PMID 30157460]; Arsenic [PMID 25304211]; Arsenic Trioxide [PMID 27829220]; Delta(9)-tetrahydrocannabinol [PMID 29691375]; FR900359 [PMID 37730182]; O-methyleugenol [PMID 32234424]; aflatoxin B1 [PMID 21641981, 22100608, 30157460]; aristolochic acid A [PMID 33212167]; arsenite(3-) [PMID 32406909]; benzo[a]pyrene [PMID 20064835, 20106945, 21569818, 21632981, 22316170, 26238291 and 2 more]; benzo[a]pyrene diol epoxide I [PMID 20382639, 26238291]; benzo[e]pyrene [PMID 30157460]; bisphenol A [PMID 31601247]; bisphenol F [PMID 28628672]; butanal [PMID 26079696]; cadmium atom [PMID 35301059]; caffeine [PMID 35688186]; cisplatin [PMID 27392435]; clothianidin [PMID 31626844]; coumarin [PMID 35688186]; dexamethasone [PMID 28628672]; dicrotophos [PMID 28302478]; dorsomorphin [PMID 27188386].
TTC28 is affected by doxorubicin [PMID 29803840]; fulvestrant [PMID 31601247]; indometacin [PMID 28628672]; ivermectin [PMID 32959892]; methapyrilene [PMID 30157460]; methylmercury chloride [PMID 28001369]; paracetamol [PMID 22230336]; potassium chromate [PMID 22714537]; silicon dioxide [PMID 25895662]; sunitinib [PMID 31533062]; valproic acid [PMID 26272509, 27188386, 28001369, 29154799, 29427782].
TTC28 is in a complex with G3BP1.